# Low-density lipoprotein receptor class A domain-containing protein 4 (gene LDLRAD4, UniProt O15165, HMDBP14492)

Organism: Homo sapiens
Specific function: Functions as a negative regulator of TGF-beta signaling and thereby probably plays a role in cell proliferation, differentiation, apoptosis, motility, extracellular matrix production and immunosuppression. In the canonical TGF-beta pathway, ZFYVE9/SARA recruits the intracellular signal transducer and transcriptional modulators SMAD2 and SMAD3 to the TGF-beta receptor. Phosphorylated by the receptor, SMAD2 and SMAD3 then form a heteromeric complex with SMAD4 that translocates to the nucleus to regulate transcription. Through interaction with SMAD2 and SMAD3, LDLRAD4 may compete with ZFYVE9 and SMAD4 and prevent propagation of the intracellular signal.
Domains: Ldl_recept_a (PF00057)

## Associated metabolites
TGF-beta

## Gene Ontology
Biological process: negative regulation of cell migration; negative regulation of transforming growth factor beta receptor signaling pathway; negative regulation of epithelial to mesenchymal transition; negative regulation of SMAD protein complex assembly; negative regulation of pathway-restricted SMAD protein phosphorylation
Cellular component: integral to membrane; Golgi membrane; intracellular membrane-bounded organelle; early endosome membrane
Molecular function: R-SMAD binding

## References
PMID 14702039, PMID 15489334, PMID 16177791, PMID 24627487, PMID 9479497, PMID 19461657